Gene cluster studied by experiment.
Organism: Bifidobacterium animalis subsp. animalis
Genome: CP028460, 153312-158539
Loci: CNCMI4602_0135-CNCMI4602_0138
Evidence: sequence homology analysis
PMID: 30306201

Genes in order:

CNCMI4602_0135, 1-1032 (-): transcription factor, LacI,DBD-SUPERFAMILY + 0036955
CNCMI4602_0136, 1158-1856 (+): hypothetical protein
CNCMI4602_0137, 2038-3558 (+): CAZyme, GH13_18
CNCMI4602_0138, 3615-5228 (+): transporter, TC 2.A.1.2.93

This is starch degradation locus of Bifidobacterium animalis subsp. animalis (PUL0141).